hydroxycinnamic acid serotonin amides biosynthesis

Organisms with evidence: Sus scrofa, Camptotheca acuminata, Homo sapiens, Ophiorrhiza pumila, Catharanthus roseus, Psilocybe cubensis, Capsicum annuum
Source: MetaCyc

Reactions in order:
1. L-tryptophan + H+ => tryptamine + CO2 (EC 4.1.1.28, 4.1.1.105; AROMATIC-L-AMINO-ACID-DECARBOXYLASE-RXN)
   enzyme: tryptophan decarboxylase, gene not recorded; cofactors: pyridoxal 5'-phosphate; inhibited by iodoacetate, borohydride, phenylhydrazine, Hg2+, hydrogen cyanide
   enzyme: L-tryptophan decarboxylase [Sus scrofa], encoded by DDC (P80041); cofactors: pyridoxal 5'-phosphate; inhibited by carbidopa
   enzyme: tryptophan decarboxylase [Camptotheca acuminata], encoded by tdc1 (P93082), tdc2 (P93083)
   enzyme: L-tryptophan decarboxylase, gene not recorded; cofactors: pyridoxal 5'-phosphate; inhibited by tryptamine
   enzyme: L-tryptophan decarboxylase [Homo sapiens], encoded by DDC (P20711); cofactors: pyridoxal 5'-phosphate
   enzyme: L-tryptophan decarboxylase, gene not recorded
   enzyme: tryptophan decarboxylase [Ophiorrhiza pumila], encoded by tdc (Q8H0D7)
   enzyme: tryptophan decarboxylase [Catharanthus roseus], encoded by TDC (P17770); cofactors: pyridoxal 5'-phosphate; inhibited by tryptamine (competitive), D-tryptophan (noncompetitive), p-chloromercuribenzoate
   enzyme: tryptophan decarboxylase [Psilocybe cubensis], encoded by psiD
2. tryptamine + a reduced [NADPH-hemoprotein reductase] + oxygen => serotonin + an oxidized [NADPH-hemoprotein reductase] + H2O (EC 1.14.14.-; RXN-8707)
   enzyme: tryptamine 5-hydroxylase, gene not recorded
3. (E)-caffeoyl-CoA + serotonin => caffeoylserotonin + coenzyme A + H+ (EC 2.3.1.M35; RXN-8709)
   enzyme: caffeoyl-CoA:serotonin caffeoyl transferase, gene not recorded (protein serotonin N-hydroxycinnamoyltransferase); inhibited by tyramine
   enzyme: caffeoyl-CoA:serotonin caffeoyl transferase [Capsicum annuum], encoded by CASHT
4. feruloyl-CoA + serotonin => H+ + feruloylserotonin + coenzyme A (EC 2.3.1.M35; RXN-8710)
   enzyme: feruloyl-CoA:serotonin feruloyl transferase, gene not recorded (protein serotonin N-hydroxycinnamoyltransferase); inhibited by tyramine
   enzyme: feruloyl-CoA:serotonin feruloyl transferase [Capsicum annuum], encoded by CASHT
   follows step 2
5. (E)-4-coumaroyl-CoA + serotonin => H+ + p-coumaroylserotonin + coenzyme A (EC 2.3.1.M35; RXN-8711)
   enzyme: 4-coumaroyl-CoA:serotonin coumaroyltransferase, gene not recorded (protein serotonin N-hydroxycinnamoyltransferase); inhibited by tyramine
   enzyme: 4-coumaroyl-CoA:serotonin coumaroyltransferase [Capsicum annuum], encoded by CASHT
   follows step 2
6. cinnamoyl-CoA + serotonin => cinnamoylserotonin + coenzyme A + H+ (EC 2.3.1.M35; RXN-8712)
   enzyme: (E)-cinnamoyl-CoA:serotonin cinnamoyl transferase, gene not recorded (protein serotonin N-hydroxycinnamoyltransferase); inhibited by tyramine
   enzyme: (E)-cinnamoyl-CoA:serotonin cinnamoyl transferase [Capsicum annuum], encoded by CASHT
   follows step 2

Genes (7): DDC, tdc1, tdc, TDC, tdc2, psiD, CASHT

Identifier: PWY-5473
Synonyms: hydroxycinnamic acid amides biosynthesis
Pathway class: Nitrogen-Containing Secondary Compound Biosynthesis
Expected taxonomic range: Magnoliopsida
Expected taxonomic range: Magnoliopsida
